CDC14B: pathway-derived functional interactions
Reactome functional interaction network. Organism: Homo sapiens.

- CDC14B acts on [activation, same complex, shared input] MAPK6.
- CDC14B acts on [activation] CCND3, FZR1.